Class: enzyme

Ligands:
- compound 61 [PMID: 36221183] (inhibitor, inhibition; pIC50 9.8; human; PMID 36221183)

Target: OTU deubiquitinase, ubiquitin aldehyde binding 1
Family: C65: Otubains
Genes: human OTUB1; mouse Otub1; rat Otub1